Caption: A model depicting the role of miR-146a-5p in regulating porcine IMF adipogenesis. The intramuscular preadipocytes are derived from the pig’s longest dorsal muscle. On the one hand, miR-146a-5p targets SMAD4 mRNA, inhibits the formation of signal transduction factors, inhibits TGF-β signal transmission into the nucleus, and inhibits cell proliferation by inhibiting cell cycle related genes. On the other hand, miR-146a-5p directly targets TRAF6 mRNA to inhibit its translation and inhibits adipogenesis gene expression through the AKT/mTORC1 signaling pathway, thereby inhibiting adipogenesis
Paper: MiR-146a-5p targeting SMAD4 and TRAF6 inhibits adipogenensis through TGF-β and AKT/mTORC1 signal pathways in porcine intramuscular preadipocytes. Que Zhang, et al. J Anim Sci Biotechnol. 2021;12:12. PMC7856799, F8
Pathway figure: Model depicting the role of miR-146a-5p in regulating porcine IMF adipogenesis
